Tmc1 (MGI:MGI:2151016)
GO-CAM causal activity model. Organism: Mus musculus.

Annotated activities:
- Tmc1 acts causally upstream of or within calcium ion transmembrane transport [mutant phenotype: PMID 23871232]
- Tmc1 acts causally upstream of or within sensory perception of sound [mutant phenotype: MGI:MGI:48774]
- Tmc1 acts causally upstream of or within regulation of calcium ion transmembrane transport [mutant phenotype: PMID 24981230]
- Tmc1 acts causally upstream of or within detection of mechanical stimulus involved in sensory perception of sound [mutant phenotype: PMID 22105175]
- Tmc1 acts causally upstream of or within auditory receptor cell development [mutant phenotype: PMID 22105175]
- Tmc1 acts causally upstream of or within vestibular reflex [genetic interaction: PMID 24981230]
- Tmc1 has voltage-gated calcium channel activity [genetic interaction: PMID 23871232]
Other statements:
- Tmc1 (contributes to mechanosensitive monoatomic ion channel activity) [mutant phenotype: PMID 24981230]
- Tmc1 (located in external side of plasma membrane) [direct assay: PMID 16455951]
- Tmc1 (located in stereocilium tip (part of ear hair cell)) [direct assay: PMID 22105175]